2-(2-chloro-2,5-dihydro-4-methyl-5-oxofuryl)acetate = cis-2-methyl-4-carboxylatomethylenebut-2-en-1,4-olide + chloride + H(+)
Rhea reaction RHEA:80739

Left side:
- 2-(2-chloro-2,5-dihydro-4-methyl-5-oxofuryl)acetate: CHEBI:231611; formula C7H6ClO4, charge -1; SMILES CC1=CC(Cl)(CC(=O)[O-])OC1=O
Right side:
- cis-2-methyl-4-carboxylatomethylenebut-2-en-1,4-olide [cis-2-methyl-4-carboxylatomethylenebut-2-en-1,4-olide(1−)]: CHEBI:231642; formula C7H5O4, charge -1; SMILES CC1=C/C(=C\C(=O)[O-])OC1=O
- chloride: CHEBI:17996; formula Cl, charge -1; SMILES [Cl-]
- H(+) [hydron]: CHEBI:15378; formula H, charge 1; SMILES [H+]
Reaction SMILES (left to right): CC1=CC(Cl)(CC(=O)[O-])OC1=O>>CC1=C/C(=C\C(=O)[O-])OC1=O.[Cl-].[H+]
Status: approved, chemically balanced.
Cross-references: MetaCyc RXN-17091
Comment: This reaction can occur spontaneously.

Literature: PMID:15774876
